HCN Channel Inhibition leads to Reduced Pacemaker Activity in SA Node
Key event relationship 3440, AOP-Wiki
Upstream event: HCN Channel Inhibition
Downstream event: Reduced Pacemaker Activity in SA Node

Part of:
- HCN Channel Inhibition leading to Arrhythmias (AOP 562)